A human disease entry

[Genes]
MSH2 (mutS homolog 2)
MLH1 (mutL homolog 1)

[Networks]
Mismatch repair (nt06503)

Name of this disease: Muir-Torre syndrome
KEGG disease H02566
Category: Cancer

Muir-Torre syndrome is a rare autosomal-dominant genodermatosis characterized by sebaceous neoplasms and one or more visceral malignancies. Because patients have germline mutations in the DNA mismatch repair genes MSH2 and MLH1, Muir-Torre syndrome is considered a phenotypic subtype of Lynch syndrome.

[Parent group]
Hereditary nonpolyposis colorectal cancer
Colorectal cancer
Mismatch repair deficiency

[Classification]
Human diseases in ICD-11 classification > 02 Neoplasms > Malignant neoplasms, except primary neoplasms of lymphoid, haematopoietic, central nervous system or related tissues > Malignant neoplasms, stated or presumed to be primary, of specified sites, except of lymphoid, haematopoietic, central nervous system or related tissues > Malignant neoplasms of skin > 2C31  Squamous cell carcinoma of skin
Pathway-based classification of diseases > Replication, repair and transcription > nt06503  Mismatch repair

[Cross-references]
ICD-11: 2C31.1
MeSH: D055653
OMIM: 158320

[References]
Bhaijee F and Brown AS. Muir-Torre syndrome. Arch Pathol Lab Med 138:1685-9 (2014) doi:10.5858/arpa.2013-0301-RS
Ponti G et al. Value of MLH1 and MSH2 mutations in the appearance of Muir-Torre syndrome phenotype in HNPCC patients presenting sebaceous gland tumors or keratoacanthomas. J Invest Dermatol 126:2302-7 (2006) doi:10.1038/sj.jid.5700475
Kolodner RD et al. Structure of the human MSH2 locus and analysis of two Muir-Torre kindreds for msh2 mutations. Genomics 24:516-26 (1994) PMID:7713503 [MSH2]
Bapat B et al. The genetic basis of Muir-Torre syndrome includes the hMLH1 locus. Am J Hum Genet 59:736-9 (1996) PMID:8751876 [MLH1]
